Reaction: alpha-D-FucNAc4-(1->4)-beta-D-ManNAcA-(1->4)-D-GlcNAc-undecaprenyl diphosphate [side 1] = alpha-D-FucNAc4-(1->4)-beta-D-ManNAcA-(1->4)-D-GlcNAc-undecaprenyl diphosphate [side 2]
Mass and charge balanced. Transport between compartments.

The same reaction in each source database:
- ModelSEED: Undecaprenyl-diphospho N-acetylglucosamine-N-acetylmannosaminuronate-N-acetamido-4,6-dideoxy-D-galactose [inside] = Undecaprenyl-diphospho N-acetylglucosamine-N-acetylmannosaminuronate-N-acetamido-4,6-dideoxy-D-galactose [outside]

Names: TRANS-RXN0-279.cp; enterobacterial common antigen transferase (flippase)

Source identifiers: ModelSEED rxn08411
MetaNetX MNXR153425
